# UDP-N-acetylmuramoyl-tripeptide--D-alanyl-D-alanine ligase (murF, b0086, UniProt P11880); also called D-alanyl-D-alanine-adding enzyme, UDP-MurNAc-pentapeptide synthetase

Organism: Escherichia coli K-12 MG1655
EC: 6.3.2.10
Location: Cytoplasm
General function: Involved in ATP binding
Specific function: Involved in cell wall formation. Catalyzes the final step in the synthesis of UDP-N-acetylmuramoyl-pentapeptide, the precursor of murein

## Metabolites
Adenosine triphosphate; ADP; D-Alanyl-D-alanine; Hydrogen ion; Inorganic phosphate; N-Acetylmuramoyl-L-alanyl-D-glutamyl-L-lysyl-D-alanyl-D-alanine-diphosphoundecaprenyl-N-acetylglucosamine; Phosphate; UDP-N-acetyl-α-D-muramoyl-L-alanyl-γ-D-glutamyl-meso-2,6-diaminopimeloyl-D-alanyl-D-alanine; UDP-N-Acetylmuramoyl-L-alanyl-D-gamma-glutamyl-meso-2,6-diaminopimelate; UDP-N-Acetylmuramoyl-L-alanyl-D-glutamyl-6-carboxy-L-lysyl-D-alanyl-D-alanine; UDP-N-Acetylmuramoyl-L-alanyl-D-glutamyl-L-lysyl-D-alanyl-D-alanine; UDP-N-Acetylmuramoyl-L-alanyl-D-glutamyl-meso-2,6-diaminoheptanedioate; UDP-N-Acetylmuramoyl-L-alanyl-gamma-D-glutamyl-L-lysine

## Gene Ontology
Component: cell part; cytoplasm; intracellular part
Function: acid-amino acid ligase activity; adenyl nucleotide binding; adenyl ribonucleotide binding; ATP binding; binding; catalytic activity; ligase activity; ligase activity, forming carbon-nitrogen bonds; nucleoside binding; purine nucleoside binding; UDP-N-acetylmuramoylalanyl-D-glutamyl-2,6-diaminopimelate-D-alanyl-D-alanine ligase activity
Process: aminoglycan metabolic process; biological regulation; biosynthetic process; carbohydrate metabolic process; cell division; cell wall biogenesis; cell wall organization or biogenesis; cellular cell wall organization or biogenesis; cellular component organization or biogenesis; cellular process; glycosaminoglycan metabolic process; metabolic process; peptidoglycan biosynthetic process; peptidoglycan metabolic process; peptidoglycan-based cell wall biogenesis; polysaccharide metabolic process; primary metabolic process; regulation of biological quality; regulation of cell shape

## References
PMID 8973200, PMID 9278503, PMID 2186811, PMID 9166795, PMID 16738553, PMID 2668880, PMID 11090285, PMID 1630901